Organism: Arabidopsis thaliana
Source: iPTMnet
Note: the organism is that of the substrates

Substrates (acetylation sites) (1):
- KEA1 (K+ efflux antiporter 1): K168 (UniProt); PMID 29967049

Enzyme: NSI
